Ortholog: (2S,3R,6S,9S)-(-)-protoillud-7-ene synthase
KEGG ortholog K23021
Symbol: TPS6
EC: 4.2.3.160

Functional classification:
- KEGG Orthology (KO) > Not Included in Pathway or Brite > Unclassified: metabolism > Enzymes with EC numbers
- Enzymes > 4. Lyases > 4.2  Carbon-oxygen lyases > 4.2.3  Acting on phosphates > 4.2.3.160  (2S,3R,6S,9S)-(-)-protoillud-7-ene synthase

References:
- Rabe P et al. Terpene Cyclases from Social Amoebae. Angew Chem Int Ed Engl 55:15420-15423 (2016) doi:10.1002/anie.201608971
